Text mining of the figure suggests these Homo sapiens genes: CASP9, BAD, PTEN, MDM2, MTOR

Caption: Regulation of AKT signalling activation.
Paper: AKT Kinase Pathway: A Leading Target in Cancer Research. Ambuj Kumar, et al. ScientificWorldJournal. 2013;2013:756134. PMC3845396, F1
Pathway figure: Regulation of AKT signalling activation
